Organism: Leuconostoc mesenteroides subsp. mesenteroides (strain ATCC 8293 / DSM 20343 / BCRC 11652 / CCM 1803 / JCM 6124 / NCDO 523 / NBRC 100496 / NCIMB 8023 / NCTC 12954 / NRRL B-1118 / 37Y)

Sub-pathway: L-seryl-tRNA(Sec) from L-serine and tRNA(Sec)
Step 1 of 1: Serine--tRNA ligase, gene serS (LEUM_0182), UniProt Q03ZQ9, EC 6.1.1.11
  tRNA(Ser) + L-serine + ATP = L-seryl-tRNA(Ser) + AMP + diphosphate + H(+) [RHEA:12292]
  tRNA(Sec) + L-serine + ATP = L-seryl-tRNA(Sec) + AMP + diphosphate + H(+) [RHEA:42580]
  Location: Cytoplasm
  Evidence for the pathway: by sequence model

Pathway: selenocysteinyl-tRNA(Sec) biosynthesis (aminoacyl-trna biosynthesis) in Leuconostoc mesenteroides subsp. mesenteroides (strain ATCC 8293 / DSM 20343 / BCRC 11652 / CCM 1803 / JCM 6124 / NCDO 523 / NBRC 100496 / NCIMB 8023 / NCTC 12954 / NRRL B-1118 / 37Y).
